2,4,6-tribromophenol
Homo sapiens, Comparative Toxicogenomics Database, MeSH C004554

2,4,6-tribromophenol results in decreased expression of mRNA:
- AAK1, AAR2, ABAT, ABI1, ACBD3, ACSL4, ACTBL2, ACTR10, ADAP2, ADRM1, ADSS1, ADSS2, AFDN, AGO3, AHCYL1, AHCYL2, AKAP13, ALDOC, ALMS1, ANAPC4, ANK1, AP1G2, AP2S1, APMAP, APPL1, ARAP1, ARCN1, ARFGEF2, ARHGAP4, ARHGAP5, ARHGEF6, ARHGEF7, ARID1A, ARID1B, ARL8A, ARL8B, ASAP1, ASCC3, ASH2L, ATG3, ATG7, ATL2, ATP1A1, ATP5F1A, BAG3, BAZ1B, BCAP31, BCL9L, BCOR, BGN, BOP1, BRAT1, BTAF1, BTK, BZW1, C1QA, C1QC, C1QTNF3, C6orf47, CAPN2, CAPN7, CAPZA2, CARHSP1, CARMIL1, CARNS1, CASP1, CASP4, CATSPERG, CCDC33, CD14, CDC37, CDK2, CDK5RAP3, CDK9, CDYL, CERCAM, CHAT, CHD3, CLASP1, CLIP1, CLTA, CMPK1, CMTR1, CNGB1, CNOT11, COASY, COBLL1, COG1, COG2, COG7, COL10A1, COL2A1, COL7A1, COLGALT1, COMMD4, COMT, COPE, COPG2, COPZ1, CORO7, CPSF3, CPT2, CRIP2, CRYZ, CS, CSRP1, CTDSPL2, CTNNBL1, CTNND1, CTSG, CTSL, CUL3, CUX1, CYB5R1, CYB5R3, DCAF1, DCPS, DCXR, DDRGK1, DDT, DDX17, DDX18, DDX21, DDX23, DDX3X, DDX46, DDX60, DHX15, DHX36, DHX38, DHX8, DIAPH1, DICER1, DKC1, DNAJB1, DNAJC10, DNM3, DNMT3A, DOCK11, DOCK5, DOCK8, DOCK9, DPP9, DST, DYNC1LI1, DYNC1LI2, DYNC2H1, EDEM3, EFR3A, EIF1AX (PMID 31675489)
- EIF2B1, EIF2B4, EIF2B5, EIF3D, EIF3H, EIF4B, EIF4G2, ELMO1, ELOB, EMG1, ENDOD1, ENGASE, EPB41L1, EPM2AIP1, EPN1, EPS8L1, ERBIN, ESRRA, ESYT2, ETFB, EXOC3, EXOC4, EXOC6B, EXOC8, TSLIG3A, FARSA, FAT4, FBL, FBN3, FBXL18, FBXO7, FDPS, FEN1, FGD3, FGD4, FHL1, FIS1, FLAD1, FLII, FMNL2, FMR1, FN3K, FNIP2, FXR1, GAK, GART, GBP2, GFUS, GGA1, GGH, GH2, GIT1, GLB1, GLYR1, GMPPB, GMPR2, GNAI1, GNE, GOLGA4, GORASP2, GPLD1, GRWD1, GSDME, GSK3A, GSTK1, GSTM1, GTF2H1, GTF2H3, GTF2H4, GTF3C4, GYG1, H2AC1, H2AC21, HACE1, HADHA, HAT1, HBD, HBG1, HBG2, HBM, HBZ, HDLBP, HEXB, HGF, HINT3, HIP1R, HMGA1, HNRNPA3, HNRNPUL1, HPGDS, HSD17B2, HSPA12B, HSPA13, HSPA9, HSPH1, HTATIP2, HTRA4, IDH3A, IDO1, IFIT1, IGF2BP2, IGHA2, IGHV3-15, IGKV1-6, IGKV1D-12, INF2, INPPL1, INTS9, IPO13, IST1, ITPA, IWS1, KANK2, KDM1A, KHDRBS1, KHSRP, KIAA1614, KLC4, KPNA1, KPNA2, KPNA3, KPNA6, LAGE3, LAMTOR1, LAMTOR2, LARP1, LARP4B, LASP1, LDAH, LIMA1, LIMS1, LIN28B, LMCD1, LMNB1, LMNB2, LMOD1, LONP1, LRRC40, LRRC41, LRRC59, LSM2, LYPLA1, MAD1L1, MAGEA10, MAN1A1, MAP2K1, MAP2K2, MAP2K4, MAP3K4, MAP4 (PMID 31675489)
- MAPK1, MAPK3, MARCHF6, MARK2, MAT1A, MAT2A, MBD3, MBL2, MBTPS1, MCM4, MCM6, MDC1, MED12L, MICALL1, MMP2, MPP7, MPRIP, MPST, MRE11, MRI1, MROH1, MSN, MTA1, MTHFD1, MTM1, MTMR10, MTOR, MUC16, MVB12B, MYBBP1A, MYCBP2, MYH10, MYH11, MYH2, MYL12B, MYL9, MYLK, MYO1E, NASP, NAT10, NBEAL2, NEK7, NELFCD, NELFE, NF1, NHERF1, NIT1, NMNAT1, NOMO2, NONO, NOS3, NUBP2, NUDT21, NUP98, NXF1, OAS3, OBSCN, OGN, OPHN1, OSBP, OSBPL1A, OSBPL2, PABPC1, PACSIN2, PALD1, PAPOLA, PARP14, PBDC1, PCBP1, PCMT1, PCYOX1, PCYOX1L, PDE12, PDLIM5, PDS5B, PEPD, PFAS, PFKP, PGM3, PHGDH, PHYHIPL, PI4KA, PIK3R1, PIK3R2, PIP4K2A, PIP4K2C, PLAA, PLCG1, PLD3, PLS1, PNKP, POFUT2, POLR1C, POLR2B, POLR2E, POLR3A, POLR3E, PON1, POR, POTEC, PPFIA1, PPL, PPP1CA, PPP1CC, PPP1R12A, PPP1R7, PPP1R8, PPP2CA, PPP2R1B, PPP2R5D, PPP4R2, PPP4R3A, PPP4R3B, PPP6R1, PPT1, PRCP, PRDX5, PRKAA1, PRKAB1, PRKDC, PRKRA, PRPF38A, PRPF39, PRPF4, PRPSAP2, PSG6, PSMB10, PSMC5, PSMD10, PSMD4, PSMD7, PSMD8, PSPC1, PTBP3, PTER, PTGES2, PTPN12, PTPN23, PTPN6, PUM3, RAB2B, RAB3GAP2, RAC1, RAD21, RALA, RALB, RANBP6, RAP1A, RBBP7, RBM39 (PMID 31675489)
- RBM8A, RCN1, RCN2, RCOR1, RDH14, RHEB, RHOA, RHOC, RIGI, RIOX2, RNASE1, RNF40, RP1, RP1L1, RPL10, RPL10A, RPL11, RPL13, RPL14, RPL18, RPL21, RPL23, RPL24, RPL27, RPL3, RPL30, RPL31, RPL4, RPL7, RPL7A, RPLP1, RPN2, RPS11, RPS15, RPS15A, RPS16, RPS20, RPS26, RPS3A, RPS4X, RPS6, RPS9, RPTOR, RRM1, RTL9, RTN3, RTRAF, RYR1, S100A10, S100A11, SAMD9L, SAP18, SART3, SCCPDH, SCIN, SCRIB, SEC13, SEC23B, SEC24B, SEC24D, SEH1L, SEMA3B, SEPTIN10, SEPTIN3, SF3A3, SF3B4, SFPQ, SFTPD, SGTA, SH3GL1, SIPA1L2, SIRT2, SKP1, SLC26A2, SMARCA2, SMCHD1, SMS, SNRNP200, SNRNP40, SNRPB2, SNX17, SNX18, SNX5, SNX9, SORBS1, SPAG5, SPP2, SPR, SPTBN2, SRC, SRPK1, SRRT, SRSF11, SRSF3, SRSF7, SSRP1, ST13, ST13P5, STAG2, STARD10, STAT1, STAT5B, STAT6, STBD1, STRN3, SULT2B1, SUPT16H, SUPT5H, SURF4, SUZ12, SYMPK, SYNJ1, SYNPO, SZT2, TACC2, TAGLN3, TARDBP, TBCD, TCAF1, TCF20, TES, TEX13C, TFG, TGFB1, TGFB1I1, THBS4, TIPRL, TJP2, TLE3, TMEM33, CNOT12, TNPO3, TNS1, TOLLIP, TOR1B, TP53BP1, TRA2A, TRA2B, TRAPPC10, TRIM25, TRIM33, TRIM56, TRIP12, TRMT1L, TRMT61A, TSC22D4, TSN, TTC7B, TUBA8, TUBB3 (PMID 31675489)
- TUBG1, TWF1, TXNL1, TXNRD1, UBE3C, UBE4A, UBR5, UFSP2, UGGT2, UNC13D, UPF1, UPF2, USP10, USP24, USP34, USP7, USP9X, VAPA, VASP, VPS11, VPS18, VPS33B, VPS36, VRK1, WAPL, WASHC5, WASL, WDR13, WDR43, WDR82, XIRP2, XPC, XPO5, XRCC1, XRN2, XYLT1, YBX1, YWHAH, ZC3H4, ZNF281 (PMID 31675489)
- CYP11B2, CYP17A1, CYP21A2 (PMID 17447562)

2,4,6-tribromophenol results in increased expression of mRNA:
- ACO2, ACSS1, AFP, AGRN, APAF1, APOA1, APOB, AQR, ARFGEF1, ARHGAP26, ARPC1A, ARPC1B, ARPC5L, ARRB1, ATP2B1, ATP2B4, ATP6V1C1, BCAM, BHMT, BIN1, BRCC3, C4BPA, C8A, CAD, CCDC93, CD109, CFB, CFH, CNDP2, COL15A1, COL5A1, COMMD1, COMP, COPS7B, CPB2, CROT, CRYBG2, CSPG4, CTNNA2, CTPS1, CUL4A, CUL4B, DCHS1, DCN, DDX3Y, DEK, DIAPH2, DLST, DNAH17, DNAJA1, DOCK1, DPP4, DPY30, DRG2, ECH1, EEA1, EFHD1, EIF5B, ELAVL1, EML1, EML3, ENPP1, EPHX1, ERP29, ERVFRD-1, EXOC2, F13B, F5, FBN1, FBN2, FCGBP, FCN1, FCN2, FHOD1, FKBP2, FLOT2, FLT1, FUS, G6PD, GIMAP4, GLRX3, GNA13, GNB1, GPC3, GSR, GSTM3, GXYLT1, HADH, HDAC1, HDAC6, HECTD3, HERC4, HMOX1, HNRNPDL, HPGD, IFI16, IGF2R, IGFALS, IGHA1, IGKV1D-33, IGKV1D-39, IGKV3D-15, IGKV4-1, IGLV3-21, IMPDH2, ISYNA1, ITGA6, ITGB4, KNG1, LAMA4, LAMA5, LAMC3, LBP, LPL, LRP1B, LRP2, LUM, MAGED2, MAGOH, MAN2C1, MCAM, MGLL, MMP1, MMP19, MMRN1, MRC1, NADSYN1, NAE1, NAGLU, NCF2, NELFB, NHLRC2, NIPBL, NME2, NPL, NRP1, NUDCD1, NXN, OGDH, OXSR1, P4HA1, PANK4, PCNA, PDLIM2, PFKM, PGM2, PGM5, PLEKHF1, PLOD3, PLTP (PMID 31675489)
- PNP, PPP6R3, PRG2, PRKCSH, PRMT5, PSAP, PSME1, PSME3, PUF60, PYGM, QSOX1, RAB18, RAI14, RBM47, RDX, RFTN1, RIC8A, RMDN3, ROCK2, RPS12, RPS14, SCARB2, SEPHS1, SERPINA10, SERPINB9, SH3GLB1, SHBG, SLC22A11, SLC44A1, SLC44A2, SMARCA5, SMARCD2, SNRPD3, SNX8, SULT1A1, TAGLN, TENM3, TIGAR, TJP1, TNFAIP2, TNXB, TOP1, TRIM16, TRIP10, TSPAN9, TTC38, TWF2, TXNDC5, UBA5, UBAC1, UMPS, USP15, USP47, VCAN, VPS13C, VPS53, VWA8, VWF, WDR81, WDR91, WIPI1, XPO4, YES1, ZC3HAV1L, ZC3HC1, ZFR (PMID 31675489)
- FTO, WTAP, YTHDC1, YTHDF2, YTHDF3 (PMID 38157273)
- CYP11A1, CYP19A1, HSD3B2, STAR (PMID 17447562)

2,4,6-tribromophenol results in increased activity of protein:
- ACHE (PMID 14599456)
- CYP19A1 (PMID 16177243)

2,4,6-tribromophenol binds to protein:
- PPARG (PMID 25314719)
- TTR (PMID 10869457)

Interactions in context:
- 2,4,6-tribromophenol promotes the reaction [Estradiol results in increased expression of TFF1 protein] (PMID 11879974)
- 2,4,6-tribromophenol inhibits the reaction [Triiodothyronine binds to THRB protein] (PMID 29409039)

Effects on cell and tissue processes:
- [2,4,6-tribromophenol results in increased apoptotic process] which results in increased apoptotic body, in Neurons, Cell Line, Tumor, Intracellular Space (PMID 14599456)
- 2,4,6-tribromophenol results in increased apoptotic chromosome condensation, in Neurons, Cell Line, Tumor, Intracellular Space (PMID 14599456)
- 2,4,6-tribromophenol results in increased apoptotic process, in Neurons, Cell Line, Tumor, Intracellular Space (PMID 14599456)
- 2,4,6-tribromophenol promotes the reaction [Tretinoin results in increased cell differentiation], in Neurons, Cell Line, Tumor (PMID 14599456)
- 2,4,6-tribromophenol results in decreased cell population proliferation, in Neurons, Cell Line, Tumor (PMID 14599456)
- 2,4,6-tribromophenol results in increased cellular metabolic process, in Neurons, Cell Line, Tumor (PMID 14599456)
- 2,4,6-tribromophenol results in increased dendrite extension, in Neurons, Cell Line, Tumor (PMID 14599456)
- [2,4,6-tribromophenol results in increased neurogenesis] which results in increased dendrite extension, in Neurons, Cell Line, Tumor (PMID 14599456)
- 2,4,6-tribromophenol results in increased lactate dehydrogenase activity, in Neurons, Cell Line, Tumor, Intracellular Space (PMID 14599456)
- 2,4,6-tribromophenol results in increased mRNA methylation, in Macrophages, Peritoneal, Cells, Cultured (PMID 38157273)
- 2,4,6-tribromophenol results in increased negative regulation of transferase activity, in Chorion, Cell Line, Tumor (PMID 29331935)
- [2,4,6-tribromophenol results in increased negative regulation of transferase activity] which results in decreased sulfation, in Chorion, Cell Line, Tumor (PMID 29331935)
- [[2,4,6-tribromophenol results in increased negative regulation of transferase activity] which results in decreased sulfation] which results in decreased chemical synthesis of 3,3'-diiodothyronine-4-sulfate, in Chorion, Cell Line, Tumor (PMID 29331935)
- 2,4,6-tribromophenol results in increased neurogenesis, in Neurons, Cell Line, Tumor (PMID 14599456)
